Man8GlcNAc2-protein-A123B13 (cpd37017) in ModelSEED biochemistry

formula C68H113N4O52R2, charge 1; SMILES *[NH2+][C@@H](CC(=O)N[C@@H]1O[C@H](CO)[C@@H](O[C@@H]2O[C@H](CO)[C@@H](O[C@@H]3O[C@H](CO[C@H]4O[C@H](CO[C@H]5O[C@H](CO)[C@@H](O)[C@H](O)[C@@H]5O[C@H]5O[C@H](CO)[C@@H](O)[C@H](O)[C@@H]5O)[C@@H](O)[C@H](O[C@H]5O[C@H](CO)[C@@H](O)[C@H](O)[C@@H]5O)[C@@H]4O)[C@@H](O)[C@H](O[C@H]4O[C@H](CO)[C@@H](O)[C@H](O)[C@@H]4O[C@H]4O[C@H](CO)[C@@H](O)[C@H](O)[C@@H]4O[C@H]4O[C@H](CO)[C@@H](O)[C@H](O)[C@@H]4O)[C@@H]3O)[C@H](O)[C@H]2NC(C)=O)[C@H](O)[C@H]1NC(C)=O)C(*)=O

Synonyms: Man8GlcNAc2-Asn; Man8(GlcNAc)2-[protein] (isomer 8A1,2,3B1,3); N(4)-{alpha-D-Man-(1->2)-alpha-D-Man-(1->2)-alpha-D-Man-(1->3)-[alpha-D-Man-(1->3)-[alpha-D-Man-(1->2)-alpha-D-Man-(1->6)]-alpha-D-Man-(1->6)]-beta-D-Man-(1->4)-beta-D-GlcNAc-(1->4)-beta-D-GlcNAc}-Asn residue; N(4)-{alpha-D-Man-(1->2)-alpha-D-Man-(1->2)-alpha-D-Man-(1->3)-[alpha-D-Man-(1->3)-[alpha-D-Man-(1->2)-alpha-D-Man-(1->6)]-alpha-D-Man-(1->6)]-beta-D-Man-(1->4)-beta-D-GlcNAc-(1->4)-beta-D-GlcNAc}-L-Asn residue; N(4)-{alpha-D-mannopyranosyl-(1->2)-alpha-D-mannopyranosyl-(1->2)-alpha-D-mannopyranosyl-(1->3)-[alpha-D-mannopyranosyl-(1->3)-[alpha-D-mannopyranosyl-(1->2)-alpha-D-mannopyranosyl-(1->6)]-alpha-D-mannopyranosyl-(1->6)]-beta-D-mannopyranosyl-(1->4)-2-acetamido-2-deoxy-beta-D-glucopyranosyl-(1->4)-2-acetamido--2-deoxy-beta-D-glucopyranosyl}-L-asparagine residue; a [(mannosyl)8(N-acetylglucosaminyl)2]-L-asparaginyl-[protein] (isomer 8A1,2,3B1,3); an [alpha-D-Man-(1->2)-alpha-D-Man-(1->2)-alpha-D-Man-(1->3)-{alpha-D-Man-(1->3)-[alpha-D-Man-(1->2)-alpha-D-Man-(1->6)]-alpha-D-Man-(1->6)}-beta-D-Man-(1->4)-beta-D-GlcNAc-(1->4)-beta-D-GlcNAc]-N-Asn-[protein]

MetaCyc Man8GlcNAc2-protein-A123B13; ChEBI 60628

Formed in:
- H2O + Man9GlcNAc2-proteins <=> beta-D-Mannose + Man8GlcNAc2-protein-A123B13 (rxn42895, EC 3.2.1.as)
Consumed in:
- 3 H2O + Man8GlcNAc2-protein-A123B13 <=> 3 beta-D-Mannose + Mannosyl5-N-Glycans (rxn40697, EC 3.2.1.113)
- H2O + Man8GlcNAc2-protein-A123B13 <=> beta-D-Mannose + Man7GlcNAc2-protein-A123B1 (rxn42853)
- GDP-mannose + Man8GlcNAc2-protein-A123B13 <=> GDP + H+ + Man-16-Man8GlcNAc2-proteins (rxn44244, EC 2.4.1.232)
- H2O + Man8GlcNAc2-protein-A123B13 <=> beta-D-Mannose + Man7GlcNAc2-protein-A123B3 (rxn44570, EC 3.2.1.at)